EC 4.1.1.9: malonyl-CoA decarboxylase (BRENDA) (part 6 of 7)
Reaction: malonyl-CoA = acetyl-CoA + CO2

Source tissue:
- brain; Rattus norvegicus, Homo sapiens [Landriscina 1971, Koeppen 1974, Polinati 2015]
- brain (contains less than 1% of the malonyl-CoA decarboxylase mRNA in the gland); Anser sp. [Jang 1989]
- brain (nerve cells of the cerebral cortex, microglia, Golgi epithelial cells, Bergmann glia cells. Activity in brain is low, but steadily increases after birth. No activity in neurons of the cerebellar cortex); Rattus norvegicus [Dickson 1994]
- breast cancer cell; Homo sapiens [Zhou 2009]
- cardiomyocyte (neonatal); Mus musculus [Samokhvalov 2012]
- heart; Rattus norvegicus, Mus musculus, Homo sapiens [Landriscina 1971, Kim 1978a, Dyck 1998, Cheng 2006b, Ussher 2008, Yatscoff 2008, Samokhvalov 2012]
- heart (high expression level); Homo sapiens [Polinati 2015]
- hypothalamus; Mus musculus [Lane 2008]
- hypothalamus (MCD mRNA and protein expression are detected at extremely elevated levels in the arcuate, dorsomedial, paraventricular and ventromedial hypothalamic nuclei); Homo sapiens [Lopez 2008]
- kidney; Rattus norvegicus, Homo sapiens [Landriscina 1971, Kim 1978a, Polinati 2015]
- kidney (contains less than 1% of the malonyl-CoA decarboxylase mRNA in the gland); Anser sp. [Jang 1989]
- L-6 myoblast cell; Rattus norvegicus [Pimenta 2008]
- liver; Rattus norvegicus, Bos taurus, Anser sp., Homo sapiens [Scholte 1969, Landriscina 1971, Scholte 1973, Kim 1978a, Kolattukudy 1981, Courchesne-Smith 1992, Jang 1989, Wang 2007, Kim 2006, Cheng 2006a, Lo 2008, Saggerson 2008, Polinati 2015]
- liver (contains less than 1% of the malonyl-CoA decarboxylase mRNA in the gland); Anser sp. [Jang 1989]
- macrophage (peritoneal); Mus musculus [Samokhvalov 2012]
- mammary gland; Rattus norvegicus [Kim 1978a]
- mammary gland (of lactating animals); Rattus norvegicus [Kim 1978c]
- MCF-7 cell; Homo sapiens [Zhou 2009]
- muscle; Homo sapiens [Kuhl 2006]
- myocardium; Rattus norvegicus [Kim 2006, Wu 2014]
- myotube; Homo sapiens [Bouzakri 2008]
- pancreas; Homo sapiens [Polinati 2015]
- skeletal muscle; Rattus norvegicus, Mus musculus, Homo sapiens [Kim 2006, Koves 2008, Bouzakri 2008, Pimenta 2008, Rodriguez 2014]
- skeletal muscle (high expression level); Homo sapiens [Polinati 2015]
- uropygial gland; Anser sp. [Buckner 1976, Kim 1980, Kolattukudy 1987, Courchesne-Smith 1992, Jang 1989]

Post-translational modification:
- INS-1 MCD, sequence shows multiple possible sites of phosphorylation by casein kinase II and protein kinase C, no acylation sites; Rattus norvegicus [Voilley 1999]
- recombinant MCD has a different degree or lack of glycosylation from the original rat enzyme; Rattus norvegicus [Lee 2002]
- the enzyme is phosphorylated at seven seryl/threonyl residues, and is acetylated at 11 lysyl residues; Rattus norvegicus [Nam 2006]
- phosphoprotein (activation of AMP-activated protein kinase during muscle contraction leads to phosphorylation of MCD and an increase in its activity); Rattus norvegicus [Saha 2000]
- phosphoprotein (phosphorylated at Ser-204 and Tyr-405); Homo sapiens [Hwang 2015]
- proteolytic modification (full-length MCD contains a putative, N-terminal 39 amino acid mitochondria targeting sequence and a peroxisomal tageting sequence); Homo sapiens [Zhou 2004]
- proteolytic modification (the N-terminal 38 amino acids represents a putative mitochondrial targeting sequence, the last 3 amino acid sequences, SKL, represent peroxisomal targeting ones); Rattus norvegicus [Lee 2002]
- proteolytic modification the 50.7 kDa isoform may be generated from the 54.7 kDa isoform by posttranslational processing, probably by N-terminal cleavage; Rattus norvegicus [Dyck 2000]

Variants:
- genetic mutation causing malonic aciduria: a four nucleotide deletion at the 3-end of exon 2 of the gene, c.638-641delGTGA, that introduces a premature stop codon and deletes the 272 carboxy terminal amino acids of the protein; Homo sapiens [Gao 1999]
- A69V (naturally occuring mutation in the N-terminal helical domain, the mutantion is involved in enzyme deficiency); Homo sapiens [Froese 2013]
- C206S site-directed mutagenesis; Homo sapiens [Aparicio 2013]
- C206S/C243S site-directed mutagenesis; Homo sapiens [Aparicio 2013]
- C243S site-directed mutagenesis; Homo sapiens [Aparicio 2013]
- E302G site-directed mutagenesis; Homo sapiens [Aparicio 2013]
- E58A/K59A/E278A/E279A/K280A (site-directed mutagenesis, crystal structure determination. The mutant exhibits similar oligomeric and enzymatic properties as wild-typ, both alanine-substituted patches are located in surface-exposed regions: Glu58-Lys59 is found in the loop connecting helices alphaA and alphaB, while the loop containing residues 278-280, connecting strands beta3 and beta4, is disordered); Homo sapiens [Froese 2013]
- G300V (naturally occuring mutation in the GNAT core, the mutantion is involved in enzyme deficiency); Homo sapiens [Froese 2013]
- H152N (naturally occuring compound heterozygous MLYCD mutation at the N-terminal helical domain); Homo sapiens [Polinati 2015]
- H423N (site-directed mutagenesis, the mutant shows a 7fold loss in kcat compared to the wild-type enzyme); Homo sapiens [Froese 2013]
- K210M (completely inactive); Rattus norvegicus [Nam 2006]
- K308M (retains 60% of the wild type enzyme activity); Rattus norvegicus [Nam 2006]
- K388M (retains 60% of the wild type enzyme activity); Rattus norvegicus [Nam 2006]
- L161P (naturally occuring mutation in the N-terminal helical domain, the mutantion is involved in enzyme deficiency); Homo sapiens [Froese 2013]
- L307R (naturally occuring mutation in the GNAT core, the mutantion is involved in enzyme deficiency); Homo sapiens [Froese 2013]
- M1K (naturally occuring heterozygous mutation without direct phenotype); Homo sapiens [Polinati 2015]
- S204G (the mutant shows 51% of wild type activity); Homo sapiens [Hwang 2015]
- S290F (naturally occuring mutation in the GNAT core, the mutantion is involved in enzyme deficiency); Homo sapiens [Froese 2013]
- S290F (site-directed mutagenesis, the mutant shows a 2fold decrease in kcat in vitro compared to the wild-type enzyme); Homo sapiens [Froese 2013]
- S329A (site-directed mutagenesis, the mutant shows a 110fold loss in kcat and 58fold loss in kcat/Km compared to the wild-type enzyme); Homo sapiens [Froese 2013]
- S440I (naturally occuring mutation in the catalytic domain, the mutantion is involved in enzyme deficiency); Homo sapiens [Froese 2013]
- S477F (naturally occuring mutation in the catalytic domain, the mutantion is involved in enzyme deficiency); Homo sapiens [Froese 2013]
- W384C (naturally occuring mutation in the catalytic domain, the mutantion is involved in enzyme deficiency); Homo sapiens [Froese 2013]
- Y405F (the mutant shows about 56-64% of wild type activity); Homo sapiens [Hwang 2015]
- Y456S (naturally occuring mutation in the GNAT core, the mutantion is involved in enzyme deficiency); Homo sapiens [Froese 2013]

Subunits:
- organization of the helical domains and the oligomeric states and intersubunit interfaces, secondary sequence comparisons, subunit structure and oligomeric architecture analysis and comparisons, overview. The MCD monomer contains an N-terminal helical domain and a C-terminal catalytic domain; Rhodopseudomonas palustris, Homo sapiens, Agrobacterium vitis, Cupriavidus metallidurans [Froese 2013]
- x * 30000 + x * 40000 + x * 70000, SDS-PAGE; Pseudomonas putida [Takamura 1981]
- x * 50000, SDS-PAGE; Rattus norvegicus, Homo sapiens [Dyck 1998, Hwang 2015]
- x * 50000, about, wild-type apo-hMCD, SDS-PAGE; Homo sapiens [Zhou 2004]
- x * 54000, SDS-PAGE, x * 54610, full-length MCD, calculated from the amino acid sequence; Rattus norvegicus [Lee 2002]
- x * 54700, recombinant INS-1 MCD, enzyme might multimerize in vivo, calculated from the amino acid sequence; Rattus norvegicus [Voilley 1999]
- x * 55000; Homo sapiens [Polinati 2015]
- dimer (2 * 250000, SDS-PAGE); Bos taurus [Svoronos 1988]
- dimer (2 * 45000, SDS-PAGE); Saccharopolyspora erythraea [Hunaiti 1984]
- homotetramer (4 * 53000, SDS-PAGE, 4 * 51000, calculated from the amino acid sequence); Rhizobium leguminosarum [An 1999]
- More structure analysis, overview. Structural asymmetry and disulfide bridges among subunits modulate the activity of the enzyme. Intersubunit disulfide bridges, Cys206-Cys206 and Cys243-Cys243, can link the four subunits of the tetramer, imparting positive cooperativity to the catalytic process; Homo sapiens [Aparicio 2013]
- pentamer (1 * 60000, alpha, + 1 * 33000, beta, + 1 * 28000, gamma, + 1 * 13000, delta, + 1 * epsilon, 30000, active enzyme form, SDS-PAGE); Pseudomonas putida [Chohnan 1998]
- tetramer (1 * 60000, alpha, + 1 * 33000, beta, + 1 * 28000, gamma, + 1 * 13000, delta, inactive enzyme form, SDS-PAGE); Pseudomonas putida [Chohnan 1998]
- tetramer (4 * 47000, SDS-PAGE); Anser sp., Cairina moschata, Aix sponsa [Buckner 1976, Kim 1978b]
- tetramer a dimer of structural heterodimers, in which the two subunits present markedly different conformations. Each subunit has an all-helix N-terminal domain and a catalytic C-terminal domain with an acetyltransferase fold. The N-terminal domain of each monomer, Met40-Trp189, contains eight alpha-helices organized as a bundle of four antiparallel helices (alpha1-alpha3 and alpha6) with two pairs of helices inserted (alpha4-alpha5 and alpha7-alpha8), a four-helix bundle variant. H2O2 oxidation is apparently cooperative in the sense that linked tetramers are formed preferentially to dimers; Homo sapiens [Aparicio 2013]
- x * 50700, liver isoform, MCD exists in 2 isoforms of 50.7 kDa and 54.7 kDa, SDS-PAGE, Western blot analysis; Rattus norvegicus [Dyck 2000]

Molecular weight:
- malonyl-CoA decarboxylase is not a proteolysis product of fatty acid synthetase; Rattus norvegicus [Kim 1978c]
- 13000 Da (1 * 60000, alpha, + 1 * 33000, beta, + 1 * 28000, gamma, + 1 * 13000, delta, + 1 * epsilon, 30000, active enzyme form, SDS-PAGE); Pseudomonas putida [Chohnan 1998]
- 13000 Da (1 * 60000, alpha, + 1 * 33000, beta, + 1 * 28000, gamma, + 1 * 13000, delta, inactive enzyme form, SDS-PAGE); Pseudomonas putida [Chohnan 1998]
- 130000 Da (inactive enzyme form, gel filtration); Pseudomonas putida [Chohnan 1998]
- 160000 Da (gel filtration); Rattus norvegicus [Kim 1978a, Kolattukudy 1981]
- 165000 Da (active enzyme form, gel filtration); Pseudomonas putida [Chohnan 1998]
- 170000 Da (gel filtration); Rattus norvegicus, Pseudomonas putida [Kim 1978c, Takamura 1981]
- 186000 Da (equilibrium sedimentation); Anser sp. [Buckner 1976]
- 190000 Da (gel filtration); Aix sponsa [Kim 1978b]
- 208000 Da (field flow fractionation); Rhizobium leguminosarum [An 1999]
- 250000 Da (2 * 250000, SDS-PAGE); Bos taurus [Svoronos 1988]
- 250000 Da (gel filtration); Bos taurus [Scholte 1973]
- 28000 Da (1 * 60000, alpha, + 1 * 33000, beta, + 1 * 28000, gamma, + 1 * 13000, delta, + 1 * epsilon, 30000, active enzyme form, SDS-PAGE); Pseudomonas putida [Chohnan 1998]
- 28000 Da (1 * 60000, alpha, + 1 * 33000, beta, + 1 * 28000, gamma, + 1 * 13000, delta, inactive enzyme form, SDS-PAGE); Pseudomonas putida [Chohnan 1998]
- 30000 Da (x * 30000 + x * 40000 + x * 70000, SDS-PAGE); Pseudomonas putida [Takamura 1981]
- 33000 Da (1 * 60000, alpha, + 1 * 33000, beta, + 1 * 28000, gamma, + 1 * 13000, delta, + 1 * epsilon, 30000, active enzyme form, SDS-PAGE); Pseudomonas putida [Chohnan 1998]
- 33000 Da (1 * 60000, alpha, + 1 * 33000, beta, + 1 * 28000, gamma, + 1 * 13000, delta, inactive enzyme form, SDS-PAGE); Pseudomonas putida [Chohnan 1998]
- 40000 Da (x * 30000 + x * 40000 + x * 70000, SDS-PAGE); Pseudomonas putida [Takamura 1981]
- 44000 Da (gel filtration); Mycobacterium tuberculosis [Kim 1979, Kolattukudy 1981]
- 45000 Da (2 * 45000, SDS-PAGE); Saccharopolyspora erythraea [Hunaiti 1984]
- 47000 Da (4 * 47000, SDS-PAGE); Anser sp., Cairina moschata, Aix sponsa [Buckner 1976, Kim 1978b]
- 50000 Da (x * 50000, SDS-PAGE); Rattus norvegicus [Dyck 1998]
- 50000 Da (x * 50000, about, wild-type apo-hMCD, SDS-PAGE); Homo sapiens [Zhou 2004]
- 500000 Da (gel filtration); Bos taurus [Svoronos 1988]
- 50700 x * 50700, liver isoform, MCD exists in 2 isoforms of 50.7 kDa and 54.7 kDa, SDS-PAGE, Western blot analysis; Rattus norvegicus [Dyck 2000]
- 51000 Da (4 * 53000, SDS-PAGE, 4 * 51000, calculated from the amino acid sequence); Rhizobium leguminosarum [An 1999]
- 53000 Da (4 * 53000, SDS-PAGE, 4 * 51000, calculated from the amino acid sequence); Rhizobium leguminosarum [An 1999]
- 54000 Da (Sephadex G-25 gel filtration); Rattus norvegicus [Nam 2006]
- 54000 Da (x * 54000, SDS-PAGE, x * 54610, full-length MCD, calculated from the amino acid sequence); Rattus norvegicus [Lee 2002]
- 54610 Da (x * 54000, SDS-PAGE, x * 54610, full-length MCD, calculated from the amino acid sequence); Rattus norvegicus [Lee 2002]
- 54700 Da (x * 54700, recombinant INS-1 MCD, enzyme might multimerize in vivo, calculated from the amino acid sequence); Rattus norvegicus [Voilley 1999]
- 55000 Da (x * 55000); Homo sapiens [Polinati 2015]
- 56000 Da (gel filtration); Pseudomonas fluorescens [Kim 1979]
- 60000 Da (1 * 60000, alpha, + 1 * 33000, beta, + 1 * 28000, gamma, + 1 * 13000, delta, + 1 * epsilon, 30000, active enzyme form, SDS-PAGE); Pseudomonas putida [Chohnan 1998]
- 60000 Da (1 * 60000, alpha, + 1 * 33000, beta, + 1 * 28000, gamma, + 1 * 13000, delta, inactive enzyme form, SDS-PAGE); Pseudomonas putida [Chohnan 1998]
- 70000 Da (x * 30000 + x * 40000 + x * 70000, SDS-PAGE); Pseudomonas putida [Takamura 1981]
- 93000 Da (gel filtration); Saccharopolyspora erythraea [Hunaiti 1984]

pH optimum:
- 5; Saccharopolyspora erythraea [Hunaiti 1984]
- 5 (2 optima: pH 5 and pH 9); Bos taurus [Scholte 1973]
- 5.5; Pseudomonas fluorescens, Mycobacterium tuberculosis [Kim 1979, Kolattukudy 1981]
- 6.5; Bos taurus [Svoronos 1988]
- 7 (assay at); Rhizobium leguminosarum, Rattus norvegicus [An 1999, Lee 2002]
- 7 (liver); Rattus norvegicus [Koeppen 1974]
- 7-8; Rattus norvegicus [Saha 2000]
- 7.5 (assay at); Rhodopseudomonas palustris, Homo sapiens, Agrobacterium vitis, Cupriavidus metallidurans [Froese 2013]
- 8 (assay at); Rattus norvegicus [Lee 2004]
- 8-9.5; Rattus norvegicus [Kerner 2002]
- 8.3 (brain); Rattus norvegicus [Koeppen 1974]
- 8.5-10; Rattus norvegicus [Kim 1978a, Kolattukudy 1981]
- 8.5-9; Rattus norvegicus [Kim 1978c]
- 9; Cairina moschata, Aix sponsa [Kim 1978b]
- 9 (2 optima: pH 5 and pH 9); Bos taurus [Scholte 1973]
- 9.5; Anser sp. [Buckner 1976]

pH range:
- 3.2-8.2 (about 30% of maximal activity at pH 3.2 and pH 8.2); Saccharopolyspora erythraea [Hunaiti 1984]
- 4.5-10 (pH 4.5: about 40% of maximal activity, pH 8.5-10: optimum, less than 10% of maximal activity at pH 10.5); Rattus norvegicus [Kim 1978a]
- 5-9 (2 optima at pH 5 and at pH 9, minimal activity at pH 6-7); Bos taurus [Scholte 1973]
- 5.5-8 (pH 5.5: about 80% of maximal activity, pH 8: about 40% of maximal activity); Bos taurus [Svoronos 1988]
- 7.7 (pH 7.7: 90% of the maximum activity measured at pH 8-9.5, assay at); Rattus norvegicus [Kerner 2002]

Temperature optimum:
- 30 °C (assay at); Rattus norvegicus, Rhizobium leguminosarum [Lee 2004, An 1999]
- 37 assay at; Rattus norvegicus [Dyck 2000]
- 37 °C (assay at); Rattus norvegicus [Sakamoto 2000, Kerner 2002]

pI:
- 8 (theoretical pI, N-terminal truncated apo-hMCD); Homo sapiens [Zhou 2004]
- 9.1 (theoretical pI, wild-type hMCD); Homo sapiens [Zhou 2004]

Thermal stability:
- 49 °C (50% loss of activity after 2 min); Bos taurus [Scholte 1973]

Stability:
- acetylated MCD activity reveals a time-dependent loss of specific activity, whereby 70% is lost by 30 min; Rattus norvegicus [Nam 2006]
- the N-terminal region of hMCD plays a role in the folding process and conformation stability of enzyme; Homo sapiens [Zhou 2004]

Storage:
- -20°C, one-third of the enzyme activity disappears after 4 months; Bos taurus [Scholte 1973]

Crystal structure:
- hanging drop vapour-diffusion method, X-ray analysis; Rhizobium leguminosarum [Jung 2003]
- purified recombinant detagged enzyme, from 15% PEG 2000 monomethyl ether and 0.1 M sodium acetate, pH 4.5, and 10 mM sodium citrate, sitting drop vapor diffusion method, X-ray diffraction structure determination and analysis at 3.3-4.3 A resolution, molecular replacement; Homo sapiens [Aparicio 2013]
- purified recombinant enzyme, microbatch method, 0.002 ml of the protein solution containing 10 mM Tris, pH 7.5, 100 mM NaCl, 5 mM DTT, and 0.02% NaN3 are mixed with 0.002 ml of the precipitant solution consisting of 0.1 M magnesium nitrate, 100 mM Tris, pH 8.5, and 33% v/v PEG 400, 18°C, X-ray diffraction structure determination and analysis at 2.3-3.1 A, selenomethionyl single-wavelength anomalous diffraction method, molecular replacement; Rhodopseudomonas palustris [Froese 2013]
- purified recombinant enzyme, microbatch method, 0.002 ml of the protein solution containing 10 mM Tris, pH 7.5, 100 mM NaCl, 5 mM DTT, and 0.02% NaN3 are mixed with 0.002 ml of the precipitant solution consisting of 200 mM ammonium sulfate, and 20% w/v PEG3350, 18°C, X-ray diffraction structure determination and analysis at 2.3-3.1 A, selenomethionyl single-wavelength anomalous diffraction method, molecular replacement; Agrobacterium vitis [Froese 2013]
- purified recombinant enzyme, microbatch method, mixingof 0.002 ml of protein in 20 mM Tris, pH 7.0, 250 mM NaCl, 5% v/v glycerol, and 3 mM malonyl-CoA with crystallization solution containing 160 mM magnesium chloride, 80 mM Tris, pH 8.5, 24% w/v PEG 4000, 20% v/v glycerol, and 3% v/v ethanol, 18°C, X-ray diffraction structure determination and analysis at 2.3-3.1 A, selenomethionyl single-wavelength anomalous diffraction method, molecular replacement; Cupriavidus metallidurans [Froese 2013]
- recombinant mutant E58A/K59A/E278A/E279A/K280A, sitting-drop vapor diffusion method, mixing of 10 mg/ml protein in HEPES, pH 7.5, 100 mM NaCl, 1% v/v glycerol, and 5 mM decanoyl-CoA. in a 2:1 ratio with a precipitant solution containing 10% w/v PEG 20000 and 0.1 M 2-(N-morpholino)ethanesulfonic acid, pH 6.0, at room temperature, X-ray diffraction structure determination and analysis at 2.8 A, by single isomorphous replacement with anomalous scattering; Homo sapiens [Froese 2013]

Cloning:
- cytoplasmic enzyme from uropygial gland and mitochondrial enzyme from liver; Anser sp. [Courchesne-Smith 1992]
- expressed in Bombyx mori; Homo sapiens [Hwang 2015]
- expressed in Escherichia coli BL21 cells; Rattus norvegicus [Nam 2006]
- expressed in Escherichia coli BL21(DE3) cells; Saccharopolyspora erythraea [Robbel 2011]
- expressed in Escherichia coli strain BL21; Homo sapiens [Lo 2008]
- expression in Escherichia coli; Saccharopolyspora erythraea, Rhizobium leguminosarum [Hsieh 1994, An 1999]
- expression in the human hepatoma cell line huh7, sequencing, located on chromosome 16q24; Homo sapiens [Gao 1999]
- expression of wild-type and mutant enzymes as maltose-binding protein fusion proteins in Escherichia coli strain BL21(DE3) in minimal medium containing selenomethionine; Homo sapiens [Aparicio 2013]
- from brain, expression in Escherichia coli BL21, sequencing; Rattus norvegicus [Lee 2002]
- from heart, overexpression of full-length and N-terminal truncated hMCD in Escherichia coli BL21 (DE3), sequencing; Homo sapiens [Zhou 2004]
- from liver, expression in COS-7 cells as 50.7 kDa and 54.7 kDa MCD isoforms, sequencing; Rattus norvegicus [Dyck 2000]
- from pancreatic beta cell line INS-1, expression in human kidney 293 cells, sequencing; Rattus norvegicus [Voilley 1999]
- gene MLYCD, localized on chromosome 16q24, DNA and amino acid sequence determination and analysis of the mutant enzyme, sequence comparison; Homo sapiens [Polinati 2015]
- overexpression in Escherichia coli BL21 (DE3); Rhizobium leguminosarum [Jung 2003]
- overexpression of MCD lacking both its mitochondrial and peroxisomal targeting sequences in INS-1-derived 832/13 beta-cells, effect of MCD expression on glucose-stimulated insulin secretion; Homo sapiens [Mulder 2001]
- single copy gene; Anser sp. [Jang 1989]

References:
[Scholte 1969] Scholte, H.R. The intracellular and intramitochondrial distribution of malonyl-CoA decarboxylase and propionyl-CoA carboxylase in rat liver (1969), Biochim. Biophys. Acta, 178, 137-141.
[Landriscina 1971] Landriscina, C.; Gnoni, G.V.; Quagliariello, E. Properties of malonyl-CoA decarboxylase and its relation with malonyl-CoA incorporation into fatty acids by rat liver mitochondria (1971), Eur. J. Biochem., 19, 573-580.
[Scholte 1973] Scholte, H.R. Liver malonyl-CoA decarboxylase (1973), Biochim. Biophys. Acta, 309, 457-465.
[Koeppen 1974] Koeppen, A.H.; Mitzen, E.J.; Ammoumi, A.A. Malonate metabolism in rat brain mitochondria (1974), Biochemistry, 13, 3589-3595.
[Buckner 1976] Buckner, J.S.; Kolattukudy, P.E.; Poulose, A.J. Purification and properties of malonyl-coenzyme A decarboxylase, a regulatory enzyme from the uropygial gland of goose (1976), Arch. Biochem. Biophys., 177, 539-551.
[Kim 1978a] Kim, Y.S.; Kolattukudy, P.E. Purification and properties of malonyl-CoA decarboxylase from rat liver mitochondria and its immunological comparison with the enzymes from rat brain, heart, and mammary gland (1978), Arch. Biochem. Biophys., 190, 234-246.
[Kim 1978b] Kim, Y.S.; Kolattukudy, P.E. Malonyl-CoA decarboxylase from the uropygial gland of waterfowl: purification, properties, immunological comparison, and role in regulating the synthesis of multimethyl-branched fatty acids (1978), Arch. Biochem. Biophys., 190, 585-597.
[Kim 1978c] Kim, Y.S.; Kolattukudy, P.E. Malonyl-CoA decarboxylase from the mammary gland of lactating rat. Purification, properties and subcellular localization (1978), Biochim. Biophys. Acta, 531, 187-196.
[Kim 1979] Kim, Y.S.; Kolattukudy, P.E.; Boos, A. Malonyl-CoA decarboxylase from Mycobacterium tuberculosis and Pseudomonas fluorescence (1979), Arch. Biochem. Biophys., 196, 543-551.
[Kim 1980] Kim, Y.S.; Kolattukudy, P.E. Stereospecificity of malonyl-CoA decarboxylase, acetyl-CoA carboxylase, and fatty acid synthetase from uropygial gland of goose (1980), J. Biol. Chem., 255, 686-689.
[Kolattukudy 1981] Kolattukudy, P.E.; Poulose, A.J.; Kim, Y.S. Malonyl-CoA decarboxylase from avian, mammalian, and microbial sources (1981), Methods Enzymol., 71, 150-163.
[Hunaiti 1984] Hunaiti, A.R.; Kolattukudy, P.E. Malonyl-CoA decarboxylase from Streptomyces erythreus: purification, properties, and possible role in the production of erythromycin (1984), Arch. Biochem. Biophys., 229, 426-439.
[Kolattukudy 1987] Kolattukudy, P.E.; Rogers, L.M.; Poulose, A.J.; Jang, S.H.; Kim, Y.S.; Cheesbrough, T.M.; Liggitt, D.H. Developmental pattern of the expression of malonyl-CoA decarboxylase gene and the production of unique lipids in the goose uropygial glands (1987), Arch. Biochem. Biophys., 256, 446-454.
[Courchesne-Smith 1992] Courchesne-Smith, C.; Jang, S.H.; Shi, Q.; DeWille, J.; Sasaki, G.; Kolattukudy, P.E. Cytoplasmic accumulation of a normally mitochondrial malonyl decarboxylase by the use of an alternate transcription site (1992), Arch. Biochem. Biophys., 298, 576-586.
[Hsieh 1994] Hsieh, Y.J.; Kolattukudy, P.E. Inhibition of erythromycin synthesis by disruption of malonyl-coenzyme A decarboxylase gene eryM in Saccharopolyspora erythraea (1994), J. Bacteriol., 176, 714-724.
[Dyck 1998] Dyck, J.R.B.; Barr, A.J.; Barr, R.L.; Kolattukudy, P.E.; Lopaschuk, G.D. Characterization of cardiac malonyl-CoA decarboxylase and its putative role in regulating fatty acid oxidation (1998), Am. J. Physiol., 275, H2122-H2124.
[Jang 1989] Jang, S.H.; Cheesbrough, T.M.; Kolattukudy, P.E. Molecular cloning, nucleotide sequence, and tissue distribution of malonyl-CoA decarboxylase (1989), J. Biol. Chem., 264, 3500-3505.
[Dickson 1994] Dickson, A.C.; McEvoy, J.A.; Koeppen, A.H. The cellular localization of malonyl-coenzyme A decarboxylase in rat brain (1994), Neurochem. Res., 19, 1271-1276.
[Svoronos 1988] Svoronos, S.; Kumar, S. Decarboxylation of malonyl-CoA by lactating bovine mammary fatty acid synthase (1988), Comp. Biochem. Physiol. B, 90, 179-185.
[Takamura 1981] Takamura, Y.; Kitayama, Y. Purification and some properties of malonate decarboxylase from Pseudomonas ovalis: an oligomeric enzyme with bifunctional properties (1981), Biochem. Int., 3, 483-491.
[Chohnan 1998] Chohnan, S.; Fujio, T.; Takaki, T.; Yonekura, M.; Nishihara, H.; Takamura, Y. Malonate decarboxylase of Pseudomonas putida is composed of five subunits (1998), FEMS Microbiol. Lett., 169, 37-43.
[Jung 2003] Jung, J.S.; Baek, D.J.; Lee, G.Y.; Kim, Y.S.; Oh, B.H. Crystallization and preliminary X-ray crystallographic analysis of malonyl-CoA decarboxylase from Rhizobium leguminosarum bv. trifolii (2003), Acta Crystallogr. Sect. D, 59, 166-167.
[Sakamoto 2000] Sakamoto, J.; Barr, R.L.; Kavanagh, K.M.; Lopaschuk, G.D. Contribution of malonyl-CoA decarboxylase to the high fatty acid oxidation rates seen in the diabetic heart (2000), Am. J. Physiol. Heart Circ. Physiol., 278, H1196-1204.
[Kerner 2002] Kerner, J.; Hoppel, C.L. Radiochemical malonyl-CoA decarboxylase assay: activity and subcellular distribution in heart and skeletal muscle (2002), Anal. Biochem., 306, 283-289.
[Voilley 1999] Voilley, N.; Roduit, R.; Vicaretti, R.; Bonny, C.; Waeber, G.; Dyck, J.R.B.; Lopaschuk, G.D.; Prentki, M. Cloning and expression of rat pancreatic beta-cell malonyl-CoA decarboxylase (1999), Biochem. J., 340, 213-217.
[Dyck 2000] Dyck, J.R.B.; Berthiaume, L.G.; Thomas, P.D.; Kantor, P.F.; Barr, A.J.; Barr, R.; Singh, D.; Hopkins, T.A.; Voilley, N.; Prentki, M.; Lopaschuk, G.D. Characterization of rat liver malonyl-CoA decarboxylase and the study of its role in regulating fatty acid metabolism (2000), Biochem. J., 350, 599-608.
[Lee 2004] Lee, G.Y.; Kim, N.H.; Zhao, Z.S.; Cha, B.S.; Kim, Y.S. Peroxisomal-proliferator-activated receptor alpha activates transcription of the rat hepatic malonyl-CoA decarboxylase gene: a key regulation of malonyl-CoA level (2004), Biochem. J., 378, 983-990.
[An 1999] An, J.H.; Lee, G.Y.; Song, J.H.; Lee, D.W.; Kim, Y.S. Properties of malonyl-CoA decarboxylase from Rhizobium trifolii (1999), J. Biochem. Mol. Biol., 32, 414-418.
[Lee 2002] Lee, G.Y.; Bahk, Y.Y.; Kim, Y.S. Rat malonyl-CoA decarboxylase; cloning, expression in E. coli and its biochemical characterization (2002), J. Biochem. Mol. Biol., 35, 213-219.
[Saha 2000] Saha, A.K.; Schwarsin, A.J.; Roduit, R.; Masse, F.; Kaushik, V.; Tornheim, K.; Prentki, M.; Ruderman, N.B. Activation of malonyl-CoA decarboxylase in rat skeletal muscle by contraction and the AMP-activated protein kinase activator 5-aminoimidazole-4-carboxamide-1-beta-D-ribofuranoside (2000), J. Biol. Chem., 275, 24279-24283.
[Mulder 2001] Mulder, H.; Lu, D.; Finley IV, J.; An, J.; Cohen, J.; Antinozzi, P.A.; McGarry, J.D.; Newgard, C.B. Overexpression of a modified human malonyl-CoA decarboxylase blocks the glucose-induced increase in malonyl-CoA level but has no impact on insulin secretion in INS-1-derived (832/13) beta-cells (2001), J. Biol. Chem., 276, 6479-6484.
[Gao 1999] Gao, J.; Waber, L.; Bennett, M.J.; Gibson, K.M.; Cohen, J.C. Cloning and mutational analysis of human malonyl-coenzyme A decarboxylase (1999), J. Lipid Res., 40, 178-182.
[Zhou 2004] Zhou, D.; Yuen, P.; Chu, D.; Thon, V.; McConnell, S.; Brown, S.; Tsang, A.; Pena, M.; Russell, A.; Cheng, J.F.; Nadzan, A.M.; Barbosa, M.S.; Dyck, J.R.B.; Lopaschuk, G.D.; Yang, G. Expression, purification, and characterization of human malonyl-CoA decarboxylase (2004), Protein Expr. Purif., 34, 261-269.
[Kuhl 2006] Kuhl, J.E.; Ruderman, N.B.; Musi, N.; Goodyear, L.J.; Patti, M.E.; Crunkhorn, S.; Dronamraju, D.; Thorell, A.; Nygren, J.; Ljungkvist, O.; Degerblad, M.; Stahle, A.; Brismar, T.B.; Andersen, K.L.; Saha, A.K.; Efendic, S.; Bavenholm, P.N. Exercise training decreases the concentration of malonyl-CoA and increases the expression and activity of malonyl-CoA decarboxylase in human muscle (2006), Am. J. Physiol. Endocrinol. Metab., 290, E1296-E1303.
[Wang 2007] Wang, X.; Stanley, W.C.; Brunengraber, H.; Kasumov, T. Assay of the activity of malonyl-coenzyme A decarboxylase by gas chromatography-mass spectrometry (2007), Anal. Biochem., 363, 169-174.
[Kim 2006] Kim, H.J.; Zhao, Z.S.; Lee, Y.J.; Shim, W.S.; Kim, S.K.; Ahn, C.W.; Park, C.W.; Lee, H.C.; Cha, B.S. Tissue-specific regulation of malonyl-CoA decarboxylase activity in OLETF rats (2006), Diabetes Obes. Metab., 8, 175-183.
[Cheng 2006a] Cheng, J.F.; Chen, M.; Wallace, D.; Tith, S.; Haramura, M.; Liu, B.; Mak, C.C.; Arrhenius, T.; Reily, S.; Brown, S.; Thorn, V.; Harmon, C.; Barr, R.; Dyck, J.R.; Lopaschuk, G.D.; Nadzan, A.M. Synthesis and structure-activity relationship of small-molecule malonyl coenzyme A decarboxylase inhibitors (2006), J. Med. Chem., 49, 1517-1525.
[Cheng 2006b] Cheng, J.F.; Huang, Y.; Penuliar, R.; Nishimoto, M.; Liu, L.; Arrhenius, T.; Yang, G.; Oleary, E.; Barbosa, M.; Barr, R.; Dyck, J.R.; Lopaschuk, G.D.; Nadzan, A.M. Discovery of potent and orally available malonyl-CoA decarboxylase inhibitors as cardioprotective agents (2006), J. Med. Chem., 49, 4055-4058.
[Nam 2006] Nam, H.W.; Lee, G.Y.; Kim, Y.S. Mass spectrometric identification of K210 essential for rat malonyl-CoA decarboxylase catalysis (2006), J. Proteome Res., 5, 1398-1406.
[Lo 2008] Lo, M.C.; Wang, M.; Kim, K.W.; Busby, J.; Yamane, H.; Zondlo, J.; Yuan, C.; Young, S.W.; Xiao, S.H. A highly sensitive high-throughput luminescence assay for malonyl-CoA decarboxylase (2008), Anal. Biochem., 376, 122-130.
[Saggerson 2008] Saggerson, D. Malonyl-CoA, a key signaling molecule in mammalian cells (2008), Annu. Rev. Nutr., 28, 253-272.
[Ussher 2008] Ussher, J.R.; Lopaschuk, G.D. The malonyl CoA axis as a potential target for treating ischaemic heart disease (2008), Cardiovasc. Res., 79, 259-268.
[Koves 2008] Koves, T.R.; Ussher, J.R.; Noland, R.C.; Slentz, D.; Mosedale, M.; Ilkayeva, O.; Bain, J.; Stevens, R.; Dyck, J.R.; Newgard, C.B.; Lopaschuk, G.D.; Muoio, D.M. Mitochondrial overload and incomplete fatty acid oxidation contribute to skeletal muscle insulin resistance (2008), Cell Metab., 7, 45-56.
[Lopez 2008] Lopez, M.; Vidal-Puig, A. Brain lipogenesis and regulation of energy metabolism (2008), Curr. Opin. Clin. Nutr. Metab. Care, 11, 483-490.
[Bouzakri 2008] Bouzakri, K.; Austin, R.; Rune, A.; Lassman, M.E.; Garcia-Roves, P.M.; Berger, J.P.; Krook, A.; Chibalin, A.V.; Zhang, B.B.; Zierath, J.R. Malonyl coenzyme A decarboxylase regulates lipid and glucose metabolism in human skeletal muscle (2008), Diabetes, 57, 1508-1516.
[Lane 2008] Lane, M.D.; Wolfgang, M.; Cha, S.; Dai, Y. Regulation of food intake and energy expenditure by hypothalamic malonyl-CoA (2008), Int. J. Obes., 32, S49-S54.
[Pimenta 2008] Pimenta, A.S.; Gaidhu, M.P.; Habib, S.; So, M.; Fediuc, S.; Mirpourian, M.; Musheev, M.; Curi, R.; Ceddia, R.B. Prolonged exposure to palmitate impairs fatty acid oxidation despite activation of AMP-activated protein kinase in skeletal muscle cells (2008), J. Cell. Physiol., 217, 478-485.
[Yatscoff 2008] Yatscoff, M.A.; Jaswal, J.S.; Grant, M.R.; Greenwood, R.; Lukat, T.; Beker, D.L.; Rebeyka, I.M.; Lopaschuk, G.D. Myocardial hypertrophy and the maturation of fatty acid oxidation in the newborn human heart (2008), Pediatr. Res., 64, 643-647.
[Zhou 2009] Zhou, W.; Tu, Y.; Simpson, P.J.; Kuhajda, F.P. Malonyl-CoA decarboxylase inhibition is selectively cytotoxic to human breast cancer cells (2009), Oncogene, 28, 2979-2987.
[Robbel 2011] Robbel, L.; Helmetag, V.; Knappe, T.A.; Marahiel, M.A. Consecutive enzymatic modification of ornithine generates the hydroxamate moieties of the siderophore erythrochelin (2011), Biochemistry, 50, 6073-6080.
[Samokhvalov 2012] Samokhvalov, V.; Ussher, J.R.; Fillmore, N.; Armstrong, I.K.; Keung, W.; Moroz, D.; Lopaschuk, D.G.; Seubert, J.; Lopaschuk, G.D. Inhibition of malonyl-CoA decarboxylase reduces the inflammatory response associated with insulin resistance (2012), Am. J. Physiol. Endocrinol. Metab., 303, E1459-E1468.
[Polinati 2015] Polinati, P.P.; Valanne, L.; Tyni, T. Malonyl-CoA decarboxylase deficiency: long-term follow-up of a patient new clinical features and novel mutations (2015), Brain Dev., 37, 107-113.
[Aparicio 2013] Aparicio, D.; Perez-Luque, R.; Carpena, X.; Diaz, M.; Ferrer, J.C.; Loewen, P.C.; Fita, I. Structural asymmetry and disulfide bridges among subunits modulate the activity of human malonyl-CoA decarboxylase (2013), J. Biol. Chem., 288, 11907-11919.
[Froese 2013] Froese, D.S.; Forouhar, F.; Tran, T.H.; Vollmar, M.; Kim, Y.S.; Lew, S.; Neely, H.; Seetharaman, J.; Shen, Y.; Xiao, R.; Acton, T.B.; Everett, J.K.; Cannone, G.; Puranik, S.; Savitsky, P.; Krojer, T.; Pilka, E.S.; Kiyani, W.; Lee, W.H.; Marsden, B.D.; von Delft, F.; Allerston, C.K.; Spagnolo, L.; Gileadi, O.; , M. Crystal structures of malonyl-coenzyme A decarboxylase provide insights into its catalytic mechanism and disease-causing mutations (2013), Structure, 21, 1182-1192.
[Hwang 2015] Hwang, I.W.; Makishima, Y.; Suzuki, T.; Kato, T.; Park, S.; Terzic, A.; Chung, S.K.; Park, E.Y. Phosphorylation of Ser-204 and Tyr-405 in human malonyl-CoA decarboxylase expressed in silkworm Bombyx mori regulates catalytic decarboxylase activity (2015), Appl. Microbiol. Biotechnol., 99, 8977-8986 .
[Rodriguez 2014] Rodriguez, S.; Ellis, J.M.; Wolfgang, M.J. Chemical-genetic induction of malonyl-CoA decarboxylase in skeletal muscle (2014), BMC Biochem., 15, 20 .
[Wu 2014] Wu, H.; Zhu, Q.; Cai, M.; Tong, X.; Liu, D.; Huang, J.; Yang, G.; Jiang, Y. Effect of inhibiting malonyl-CoA decarboxylase on cardiac remodeling after myocardial infarction in rats (2014), Cardiology, 127, 236-244 .